MNXR162732: Sulfate transport, extracellular

Reaction: 2 PMF [side 1] + sulfate [side 1] = 2 PMF [side 2] + sulfate [side 2]
Mass and charge balanced. Transport between compartments.
Compounds:
- PMF (MNXM01; mnx:PMF), H, charge 1, SMILES [H+]
- sulfate (MNXM58; chebi:16189), O4S, charge -2, SMILES O=S(=O)([O-])[O-]

The same reaction in each source database:
- BiGG SO4t_e (Sulfate transport, extracellular): 2 H+ [extracellular] + Sulfate [extracellular] = 2 H+ [cytosol] + Sulfate [cytosol]
- BiGG SO4t_h (Sulfate transport, chloroplast): 2 H+ [chloroplast] + Sulfate [chloroplast] = 2 H+ [cytosol] + Sulfate [cytosol]
- BiGG SO4t_m (Sulfate transport, mitochondria): 2 H+ [mitochondrion] + Sulfate [mitochondrion] = 2 H+ [cytosol] + Sulfate [cytosol]
- VMH HMR_9590: 2 h [extracellular] + sulfate [extracellular] => 2 h [cytosol] + sulfate [cytosol]
